A pathway curated in 1 organisms.

Members:
- Kynurenine 3-monooxygenase (EC 1.14.13.9), 1 protein: L-kynurenine + NADPH + O2 + H(+) = 3-hydroxy-L-kynurenine + NADP(+) + H2O
- Tryptophan 2,3-dioxygenase (EC 1.13.11.11), 1 protein: L-tryptophan + O2 = N-formyl-L-kynurenine
- Kynurenine formamidase (EC 3.5.1.9), 1 protein: N-formyl-L-kynurenine + H2O = L-kynurenine + formate + H(+)

Pathway: quinolobactin biosynthesis (siderophore biosynthesis).
